MTSS1
Type: protein
Organism: Homo sapiens
Identifier: O43312
Protein name: Protein MTSS 1

Targets:
MTSS1 up-regulates GLI1 by binding. PMID 17845852, PMID 15545630
MTSS1 up-regulates RAC1 by binding. PMID 16280553
MTSS1 up-regulates SUFU by binding. PMID 15545630